CHD1 (chromodomain helicase DNA binding protein 1)
Signalling relations curated in SPIKE. Organism: Homo sapiens.

- Member of: CHD (family)
- Interacts with: H3K4-met (CHIP) [PMID 16263726]; ARRB1 (IP) [PMID 17353931]; NCOR1 (IP) [PMID 16713569]; SRSF3 (IP) [PMID 16713569]